MNXR131830: beta-glucosidase

Reaction: D-glucose (MNXM1364061) + pyridoxine (MNXM419) = 5'-O-beta-D-glucosylpyridoxine (MNXM3869) + H2O (WATER)
Mass and charge balanced.
EC numbers: 3.2.1.21 (beta-glucosidase)

The same reaction in each source database:
- SABIO-RK 13194: H2O + 5'-O-beta-D-Glucosylpyridoxine = D-Glucose + Pyridoxine
